Organism: Rattus norvegicus (Rat)

Member: Histo-blood group ABO system transferase 1, gene Abo, UniProt Q9ET32, EC 2.4.1.40, 2.4.1.37
  an alpha-L-fucosyl-(1->2)-beta-D-galactosyl derivative + UDP-N-acetyl-alpha-D-galactosamine = an N-acetyl-alpha-D-galactosaminyl-(1->3)-[alpha-L-fucosyl-(1->2)]-beta-D-galactosyl derivative + UDP + H(+) [RHEA:19021]
  an alpha-L-fucosyl-(1->2)-beta-D-galactosyl derivative + UDP-alpha-D-galactose = an alpha-D-galactosyl-(1->3)-[alpha-L-fucosyl-(1->2)]-beta-D-galactosyl derivative + UDP + H(+) [RHEA:14349]
  Cofactors: Mn(2+)
  Location: Golgi apparatus, Golgi stack membrane; Single-pass type II membrane protein. Secreted
  Evidence for the pathway: by similarity
Member: Histo-blood group ABO system transferase 2, gene Abo2, UniProt Q8CFC4, EC 2.4.1.40, 2.4.1.37
  an alpha-L-fucosyl-(1->2)-beta-D-galactosyl derivative + UDP-N-acetyl-alpha-D-galactosamine = an N-acetyl-alpha-D-galactosaminyl-(1->3)-[alpha-L-fucosyl-(1->2)]-beta-D-galactosyl derivative + UDP + H(+) [RHEA:19021]
  an alpha-L-fucosyl-(1->2)-beta-D-galactosyl derivative + UDP-alpha-D-galactose = an alpha-D-galactosyl-(1->3)-[alpha-L-fucosyl-(1->2)]-beta-D-galactosyl derivative + UDP + H(+) [RHEA:14349]
  Cofactors: Mn(2+)
  Location: Golgi apparatus, Golgi stack membrane; Single-pass type II membrane protein. Secreted
  Function: Possesses strong B transferase activity and weak A transferase activity.
  Evidence for the pathway: by similarity
Member: Dol-P-Glc:Glc(2)Man(9)GlcNAc(2)-PP-Dol alpha-1,2-glucosyltransferase, gene Alg10b, UniProt O88788, EC 2.4.1.256
  an alpha-D-Glc-(1->3)-alpha-D-Glc-(1->3)-alpha-D-Man-(1->2)-alpha-D-Man-(1->2)-alpha-D-Man-(1->3)-[alpha-D-Man-(1->2)-alpha-D-Man-(1->3)-[alpha-D-Man-(1->2)-alpha-D-Man-(1->6)]-alpha-D-Man-(1->6)]-beta-D-Man-(1->4)-beta-D-GlcNAc-(1->4)-alpha-D-GlcNAc-diphospho-di-trans,poly-cis-dolichol + a di-trans,poly-cis-dolichyl beta-D-glucosyl phosphate => a alpha-D-Glc-(1->2)-alpha-D-Glc-(1->3)-alpha-D-Glc-(1->3)-alpha-D-Man-(1->2)-alpha-D-Man-(1->2)-alpha-D-Man-(1->3)-[alpha-D-Man-(1->2)-alpha-D-Man-(1->3)-[alpha-D-Man-(1->2)-alpha-D-Man-(1->6)]-alpha-D-Man-(1->6)]-beta-D-Man-(1->4)-beta-D-GlcNAc-(1->4)-alpha-D-GlcNAc-diphospho-di-trans,poly-cis-dolichol + a di-trans,poly-cis-dolichyl phosphate + H(+) [RHEA:29543]
  Location: Endoplasmic reticulum membrane; Multi-pass membrane protein
  Function: Dol-P-Glc:Glc(2)Man(9)GlcNAc(2)-PP-Dol alpha-1,2-glucosyltransferase that operates in the biosynthetic pathway of dolichol-linked oligosaccharides, the glycan precursors employed in protein asparagine (N)-glycosylation. The assembly of dolichol-linked oligosaccharides begins on the cytosolic side of the endoplasmic reticulum membrane and finishes in its lumen. The sequential addition of sugars to dolichol pyrophosphate produces dolichol-linked oligosaccharides containing fourteen sugars, including two GlcNAcs, nine mannoses and three glucoses. Once assembled, the oligosaccharide is transferred from the lipid to nascent proteins by oligosaccharyltransferases. In the lumen of the endoplasmic reticulum, adds the third and last glucose residue from dolichyl phosphate glucose (Dol-P-Glc) onto the lipid-linked oligosaccharide intermediate Glc(2)Man(9)GlcNAc(2)-PP-Dol to produce Glc(3)Man(9)GlcNAc(2)-PP-Dol.
  Evidence for the pathway: by similarity
Member: UDP-N-acetylglucosamine transferase subunit ALG13, gene Alg13, UniProt Q5I0K7, EC 2.4.1.141
  an N-acetyl-alpha-D-glucosaminyl-diphospho-di-trans,poly-cis-dolichol + UDP-N-acetyl-alpha-D-glucosamine => an N,N'-diacetylchitobiosyl-diphospho-di-trans,poly-cis-dolichol + UDP + H(+) [RHEA:23380]
  Location: Endoplasmic reticulum membrane; Peripheral membrane protein
  Evidence for the pathway: by similarity
Member: Dolichyl pyrophosphate Man9GlcNAc2 alpha-1,3-glucosyltransferase, gene Alg6, UniProt Q3T1L5, EC 2.4.1.267
  an alpha-D-Man-(1->2)-alpha-D-Man-(1->2)-alpha-D-Man-(1->3)-[alpha-D-Man-(1->2)-alpha-D-Man-(1->3)-[alpha-D-Man-(1->2)-alpha-D-Man-(1->6)]-alpha-D-Man-(1->6)]-beta-D-Man-(1->4)-beta-D-GlcNAc-(1->4)-alpha-D-GlcNAc-diphospho-di-trans,poly-cis-dolichol + a di-trans,poly-cis-dolichyl beta-D-glucosyl phosphate => an alpha-D-Glc-(1->3)-alpha-D-Man-(1->2)-alpha-D-Man-(1->2)-alpha-D-Man-(1->3)-[alpha-D-Man-(1->2)-alpha-D-Man-(1->3)-[alpha-D-Man-(1->2)-alpha-D-Man-(1->6)]-alpha-D-Man-(1->6)]-beta-D-Man-(1->4)-beta-D-GlcNAc-(1->4)-alpha-D-GlcNAc-diphospho-di-trans,poly-cis-dolichol + a di-trans,poly-cis-dolichyl phosphate + H(+) [RHEA:30635]
  Location: Endoplasmic reticulum membrane; Multi-pass membrane protein
  Evidence for the pathway: by similarity
Member: UDP-GalNAc:beta-1,3-N-acetylgalactosaminyltransferase 1, gene B3galnt1, UniProt Q6AY39, EC 2.4.1.79
  a globoside Gb3Cer (d18:1(4E)) + UDP-N-acetyl-alpha-D-galactosamine => a globoside Gb4Cer (d18:1(4E)) + UDP + H(+) [RHEA:22252]
  Cofactors: Mg(2+)
  Location: Golgi apparatus membrane; Single-pass type II membrane protein
Member: Beta-1,3-galactosyltransferase 4, gene B3galt4, UniProt O88178, EC 2.4.1.62
  a ganglioside GM2 (d18:1(4E)) + UDP-alpha-D-galactose => a ganglioside GM1 (d18:1(4E)) + UDP + H(+) [RHEA:16773] PMID:9312075
  a ganglioside GM2 + UDP-alpha-D-galactose => a ganglioside GM1 + UDP + H(+) [RHEA:48280]
  a ganglioside GD2 (d18:1(4E)) + UDP-alpha-D-galactose => a ganglioside GD1b (d18:1(4E)) + UDP + H(+) [RHEA:47568] PMID:9312075
  a ganglioside GA2 (d18:1(4E)) + UDP-alpha-D-galactose => a ganglioside GA1 (d18:1(4E)) + UDP + H(+) [RHEA:41960] PMID:9312075
  Location: Golgi apparatus membrane; Single-pass type II membrane protein
  Function: Involved in GM1/GD1B/GA1 ganglioside biosynthesis.
Member: Galactosylgalactosylxylosylprotein 3-beta-glucuronosyltransferase 1, gene B3gat1, UniProt O35789, EC 2.4.1.135
  3-O-(beta-D-galactosyl-(1->3)-beta-D-galactosyl-(1->4)-beta-D-xylosyl)-L-seryl-[protein] + UDP-alpha-D-glucuronate = 3-O-(beta-D-GlcA-(1->3)-beta-D-Gal-(1->3)-beta-D-Gal-(1->4)-beta-D-Xyl)-L-seryl-[protein] + UDP + H(+) [RHEA:24168] PMID:19181664, PMID:9804790
  Cofactors: Mn(2+)
  Location: [Isoform 1]: Golgi apparatus membrane; Single-pass type II membrane protein. Secreted. [Isoform 2]: Golgi apparatus membrane; Single-pass type II membrane protein. Endoplasmic reticulum membrane. Secreted
Member: Galactosylgalactosylxylosylprotein 3-beta-glucuronosyltransferase 2, gene B3gat2, UniProt Q9Z137, EC 2.4.1.135
  3-O-(beta-D-galactosyl-(1->3)-beta-D-galactosyl-(1->4)-beta-D-xylosyl)-L-seryl-[protein] + UDP-alpha-D-glucuronate = 3-O-(beta-D-GlcA-(1->3)-beta-D-Gal-(1->3)-beta-D-Gal-(1->4)-beta-D-Xyl)-L-seryl-[protein] + UDP + H(+) [RHEA:24168]
  Cofactors: Mn(2+)
  Location: Golgi apparatus membrane; Single-pass type II membrane protein
  Function: Involved in the biosynthesis of L2/HNK-1 carbohydrate epitope on both glycolipids and glycoproteins. Substrates include asialo-orosomucoid (ASOR), paragloboside (lacto-N-neotetraosylceramide), Gal-beta-1,4-GlcNAc-beta-1,3-Gal-beta-1,4-Glc-pyridylamine and Gal-beta-1,3-GlcNAc-beta-1,3-Gal-beta-1,4-Glc-pyridylamine.
Member: Lactosylceramide 1,3-N-acetyl-beta-D-glucosaminyltransferase, gene B3gnt5, UniProt Q99NB2, EC 2.4.1.206
  a beta-D-Gal-(1->4)-beta-D-Glc-(1<->1)-Cer(d18:1(4E)) + UDP-N-acetyl-alpha-D-glucosamine => a beta-D-GlcNAc-(1->3)-beta-D-Gal-(1->4)-beta-D-Glc-(1<->1)-Cer(d18:1(4E)) + UDP + H(+) [RHEA:13905]
  a neolactoside nLc4Cer(d18:1(4E)) + UDP-N-acetyl-alpha-D-glucosamine => a neolactoside IV(3)-beta-GlcNAc-nLc4Cer(d18:1(4E)) + UDP + H(+) [RHEA:23004]
  Location: Golgi apparatus membrane; Single-pass type II membrane protein
  Function: Beta-1,3-N-acetylglucosaminyltransferase that plays a key role in the synthesis of lacto- or neolacto-series carbohydrate chains on glycolipids, notably by participating in biosynthesis of HNK-1 and Lewis X carbohydrate structures. Has strong activity toward lactosylceramide (LacCer) and neolactotetraosylceramide (nLc(4)Cer; paragloboside), resulting in the synthesis of Lc(3)Cer and neolactopentaosylceramide (nLc(5)Cer), respectively. Probably plays a central role in regulating neolacto-series glycolipid synthesis during embryonic development.
Member: UDP-GlcNAc:betaGal beta-1,3-N-acetylglucosaminyltransferase 7, gene B3gnt7, UniProt Q66H69, EC 2.4.1.-
  Location: Golgi apparatus membrane; Single-pass type II membrane protein
  Function: N-acetyl glucosamine (GlcNAc) transferase that catalyzes the transfer of GlcNAc via a beta1->3 linkage from UDP-GlcNAc to the non-reducing terminal galactose (Gal) in the linearly growing chain of N- and O-linked keratan sulfate proteoglycans. Cooperates with B4GALT4 galactosyltransferase and CHST6 and CHST1 sulfotransferases to construct and elongate mono- and disulfated disaccharide units [->3Galbeta1->4(6-sulfoGlcNAcbeta)1->] and [->3(6-sulfoGalbeta)1->4(6-sulfoGlcNAcbeta)1->] within keratan sulfate polymer (By similarity). Involved in biosynthesis of N-linked keratan sulfate proteoglycans in cornea, with an impact on proteoglycan fibril organization and corneal transparency (By similarity). May play a role in the maintenance of tissue architecture by suppressing cellular motility and invasion (By similarity).
  Evidence for the pathway: by similarity
Member: Beta-1,4-galactosyltransferase 1, gene B4galt1, UniProt P80225, EC 2.4.1.-, 2.4.1.38, 2.4.1.22, 2.4.1.90, 2.4.1.275
  D-glucose + UDP-alpha-D-galactose => lactose + UDP + H(+) [RHEA:12404]
  an N-acetyl-beta-D-glucosaminyl derivative + UDP-alpha-D-galactose => a beta-D-galactosyl-(1->4)-N-acetyl-beta-D-glucosaminyl derivative + UDP + H(+) [RHEA:22932]
  N-acetyl-D-glucosamine + UDP-alpha-D-galactose => beta-D-galactosyl-(1->4)-N-acetyl-D-glucosamine + UDP + H(+) [RHEA:17745]
  a beta-D-GlcNAc-(1->3)-beta-D-Gal-(1->4)-beta-D-Glc-(1<->1)-Cer(d18:1(4E)) + UDP-alpha-D-galactose => a neolactoside nLc4Cer(d18:1(4E)) + UDP + H(+) [RHEA:31499]
  a beta-D-glucosylceramide + UDP-alpha-D-galactose => a beta-D-galactosyl-(1->4)-beta-D-glucosyl-(1<->1)-ceramide + UDP + H(+) [RHEA:62552]
  a neolactoside IV(3)-beta-GlcNAc-nLc4Cer + UDP-alpha-D-galactose => a neolactoside nLc6Cer + UDP + H(+) [RHEA:62548]
  an N(4)-{beta-D-GlcNAc-(1->2)-alpha-D-Man-(1->3)-[beta-D-GlcNAc-(1->4)]-[beta-D-Gal-(1->4)-beta-D-GlcNAc-(1->2)-alpha-D-Man-(1->6)]-beta-D-Man-(1->4)-beta-D-GlcNAc-(1->4)-[alpha-L-Fuc-(1->6)]-beta-D-GlcNAc}-L-asparaginyl-[protein] + UDP-alpha-D-galactose => an N(4)-{beta-D-Gal-(1->4)-beta-D-GlcNAc-(1->2)-alpha-D-Man-(1->3)-[beta-D-GlcNAc-(1->4)]-[beta-D-Gal-(1->4)-beta-D-GlcNAc-(1->2)-alpha-D-Man-(1->6)]-beta-D-Man-(1->4)-beta-D-GlcNAc-(1->4)-[alpha-L-Fuc-(1->6)]-beta-D-GlcNAc}-L-asparaginyl-[protein] + UDP + H(+) [RHEA:83935]
  an N(4)-{beta-D-GlcNAc-(1->2)-alpha-D-Man-(1->3)-[beta-D-Gal-(1->4)-beta-D-GlcNAc-(1->2)-alpha-D-Man-(1->6)]-beta-D-Man-(1->4)-beta-D-GlcNAc-(1->4)-[alpha-L-Fuc-(1->6)]-beta-D-GlcNAc}-L-asparaginyl-[protein] + UDP-alpha-D-galactose => an N(4)-{beta-D-Gal-(1->4)-beta-D-GlcNAc-(1->2)-alpha-D-Man-(1->3)-[beta-D-Gal-(1->4)-beta-D-GlcNAc-(1->2)-alpha-D-Man-(1->6)]-beta-D-Man-(1->4)-beta-D-GlcNAc-(1->4)-[alpha-L-Fuc-(1->6)]-beta-D-GlcNAc}-L-asparaginyl-[protein] + UDP + H(+) [RHEA:83939]
  an N(4)-{beta-D-GlcNAc-(1->2)-alpha-D-Man-(1->3)-[beta-D-GlcNAc-(1->4)]-[beta-D-GlcNAc-(1->2)-alpha-D-Man-(1->6)]-beta-D-Man-(1->4)-beta-D-GlcNAc-(1->4)-[alpha-L-Fuc-(1->6)]-beta-D-GlcNAc}-L-asparaginyl-[protein] + UDP-alpha-D-galactose => an N(4)-{beta-D-Gal-(1->4)-beta-D-GlcNAc-(1->2)-alpha-D-Man-(1->3)-[beta-D-GlcNAc-(1->4)]-[beta-D-GlcNAc-(1->2)-alpha-D-Man-(1->6)]-beta-D-Man-(1->4)-beta-D-GlcNAc-(1->4)-[alpha-L-Fuc-(1->6)]-beta-D-GlcNAc}-L-asparaginyl-[protein] + UDP + H(+) [RHEA:83955]
  an N(4)-{beta-D-GlcNAc-(1->2)-alpha-D-Man-(1->3)-[beta-D-GlcNAc-(1->2)-alpha-D-Man-(1->6)]-beta-D-Man-(1->4)-beta-D-GlcNAc-(1->4)-[alpha-L-Fuc-(1->6)]-beta-D-GlcNAc}-L-asparaginyl-[protein] + UDP-alpha-D-galactose => an N(4)-{beta-D-Gal-(1->4)-beta-D-GlcNAc-(1->2)-alpha-D-Man-(1->3)-[beta-D-GlcNAc-(1->2)-alpha-D-Man-(1->6)]-beta-D-Man-(1->4)-beta-D-GlcNAc-(1->4)-[alpha-L-Fuc-(1->6)]-beta-D-GlcNAc}-L-asparaginyl-[protein] + UDP + H(+) [RHEA:83959]
  an N(4)-{beta-D-GlcNAc-(1->2)-alpha-D-Man-(1->3)-[beta-D-GlcNAc-(1->2)-alpha-D-Man-(1->6)]-beta-D-Man-(1->4)-beta-D-GlcNAc-(1->4)-[alpha-L-Fuc-(1->6)]-beta-D-GlcNAc}-L-asparaginyl-[protein] + UDP-alpha-D-galactose => an N(4)-{beta-D-GlcNAc-(1->2)-alpha-D-Man-(1->3)-[beta-D-Gal-(1->4)-beta-D-GlcNAc-(1->2)-alpha-D-Man-(1->6)]-beta-D-Man-(1->4)-beta-D-GlcNAc-(1->4)-[alpha-L-Fuc-(1->6)]-beta-D-GlcNAc}-L-asparaginyl-[protein] + UDP + H(+) [RHEA:83963]
  N(4)-{beta-D-GlcNAc-(1->2)-alpha-D-Man-(1->3)-[beta-D-GlcNAc-(1->2)-alpha-D-Man-(1->6)]-beta-D-Man-(1->4)-beta-D-GlcNAc-(1->4)-beta-D-GlcNAc}-L-asparaginyl-[protein] + UDP-alpha-D-galactose => an N(4)-{beta-D-Gal-(1->4)-beta-D-GlcNAc-(1->2)-alpha-D-Man-(1->3)-[beta-D-GlcNAc-(1->2)-alpha-D-Man-(1->6)]-beta-D-Man-(1->4)-beta-D-GlcNAc-(1->4)-beta-D-GlcNAc}-L-asparaginyl-[protein] + UDP + H(+) [RHEA:83975]
  an N(4)-{beta-D-GlcNAc-(1->2)-alpha-D-Man-(1->3)-[alpha-Neu5Ac-(2->6)-beta-D-Gal-(1->4)-beta-D-GlcNAc-(1->2)-alpha-D-Man-(1->6)]-beta-D-Man-(1->4)-beta-D-GlcNAc-(1->4)-[alpha-L-Fuc-(1->6)]-beta-D-GlcNAc}-L-asparaginyl-[protein] + UDP-alpha-D-galactose => an N(4)-{beta-D-Gal-(1->4)-beta-D-GlcNAc-(1->2)-alpha-D-Man-(1->3)-[alpha-Neu5Ac-(2->6)-beta-D-Gal-(1->4)-beta-D-GlcNAc-(1->2)-alpha-D-Man-(1->6)]-beta-D-Man-(1->4)-beta-D-GlcNAc-(1->4)-[alpha-L-Fuc-(1->6)]-beta-D-GlcNAc}-L-asparaginyl-[protein] + UDP + H(+) [RHEA:85259]
  an N(4)-{beta-D-GlcNAc-(1->2)-alpha-D-Man-(1->3)-[alpha-Neu5Ac-(2->3)-beta-D-Gal-(1->4)-beta-D-GlcNAc-(1->2)-alpha-D-Man-(1->6)]-beta-D-Man-(1->4)-beta-D-GlcNAc-(1->4)-[alpha-L-Fuc-(1->6)]-beta-D-GlcNAc}-L-asparaginyl-[protein] + UDP-alpha-D-galactose => an N(4)-{beta-D-Gal-(1->4)-beta-D-GlcNAc-(1->2)-alpha-D-Man-(1->3)-[alpha-Neu5Ac-(2->3)-beta-D-Gal-(1->4)-beta-D-GlcNAc-(1->2)-alpha-D-Man-(1->6)]-beta-D-Man-(1->4)-beta-D-GlcNAc-(1->4)-[alpha-L-Fuc-(1->6)]-beta-D-GlcNAc}-L-asparaginyl-[protein] + UDP + H(+) [RHEA:85291]
  an N(4)-{alpha-Neu5Ac-(2->3)-beta-D-Gal-(1->4)-beta-D-GlcNAc-(1->2)-alpha-D-Man-(1->3)-[beta-D-GlcNAc-(1->2)-alpha-D-Man-(1->6)]-beta-D-Man-(1->4)-beta-D-GlcNAc-(1->4)-[alpha-L-Fuc-(1->6)]-beta-D-GlcNAc}-L-asparaginyl-[protein] + UDP-alpha-D-galactose => an N(4)-{alpha-Neu5Ac-(2->3)-beta-D-Gal-(1->4)-beta-D-GlcNAc-(1->2)-alpha-D-Man-(1->3)-[beta-D-Gal-(1->4)-beta-D-GlcNAc-(1->2)-alpha-D-Man-(1->6)]-beta-D-Man-(1->4)-beta-D-GlcNAc-(1->4)-[alpha-L-Fuc-(1->6)]-beta-D-GlcNAc}-L-asparaginyl-[protein] + UDP + H(+) [RHEA:85271]
  an N(4)-{beta-D-GlcNAc-(1->2)-alpha-D-Man-(1->3)-[beta-D-GlcNAc-(1->4)]-[alpha-Neu5Ac-(2->6)-beta-D-Gal-(1->4)-beta-D-GlcNAc-(1->2)-alpha-D-Man-(1->6)]-beta-D-Man-(1->4)-beta-D-GlcNAc-(1->4)-[alpha-L-Fuc-(1->6)]-beta-D-GlcNAc}-L-asparaginyl-[protein] + UDP-alpha-D-galactose => an N(4)-{beta-D-Gal-(1->4)-beta-D-GlcNAc-(1->2)-alpha-D-Man-(1->3)-[beta-D-GlcNAc-(1->4)]-[alpha-Neu5Ac-(2->6)-beta-D-Gal-(1->4)-beta-D-GlcNAc-(1->2)-alpha-D-Man-(1->6)]-beta-D-Man-(1->4)-beta-D-GlcNAc-(1->4)-[alpha-L-Fuc-(1->6)]-beta-D-GlcNAc}-L-asparaginyl-[protein] + UDP + H(+) [RHEA:85399]
  an N(4)-{beta-D-GlcNAc-(1->2)-alpha-D-Man-(1->3)-[beta-D-GlcNAc-(1->4)]-[alpha-Neu5Ac-(2->3)-beta-D-Gal-(1->4)-beta-D-GlcNAc-(1->2)-alpha-D-Man-(1->6)]-beta-D-Man-(1->4)-beta-D-GlcNAc-(1->4)-[alpha-L-Fuc-(1->6)]-beta-D-GlcNAc}-L-asparaginyl-[protein] + UDP-alpha-D-galactose => an N(4)-{beta-D-Gal-(1->4)-beta-D-GlcNAc-(1->2)-alpha-D-Man-(1->3)-[beta-D-GlcNAc-(1->4)]-[alpha-Neu5Ac-(2->3)-beta-D-Gal-(1->4)-beta-D-GlcNAc-(1->2)-alpha-D-Man-(1->6)]-beta-D-Man-(1->4)-beta-D-GlcNAc-(1->4)-[alpha-L-Fuc-(1->6)]-beta-D-GlcNAc}-L-asparaginyl-[protein] + UDP + H(+) [RHEA:85387]
  an N(4)-{alpha-Neu5Ac-(2->3)-beta-D-Gal-(1->4)-beta-D-GlcNAc-(1->2)-alpha-D-Man-(1->3)-[beta-D-GlcNAc-(1->4)]-[beta-D-GlcNAc-(1->2)-alpha-D-Man-(1->6)]-beta-D-Man-(1->4)-beta-D-GlcNAc-(1->4)-[alpha-L-Fuc-(1->6)]-beta-D-GlcNAc}-L-asparaginyl-[protein] + UDP-alpha-D-galactose => an N(4)-{alpha-Neu5Ac-(2->3)-beta-D-Gal-(1->4)-beta-D-GlcNAc-(1->2)-alpha-D-Man-(1->3)-[beta-D-GlcNAc-(1->4)]-[beta-D-Gal-(1->4)-beta-D-GlcNAc-(1->2)-alpha-D-Man-(1->6)]-beta-D-Man-(1->4)-beta-D-GlcNAc-(1->4)-[alpha-L-Fuc-(1->6)]-beta-D-GlcNAc}-L-asparaginyl-[protein] + UDP + H(+) [RHEA:85391]
  N(4)-{beta-D-GlcNAc-(1->2)-alpha-D-Man-(1->3)-[alpha-D-Man-(1->3)-[alpha-D-Man-(1->6)]-alpha-D-Man-(1->6)]-beta-D-Man-(1->4)-beta-D-GlcNAc-(1->4)-beta-D-GlcNAc}-L-asparaginyl-[protein] + UDP-alpha-D-galactose => N(4)-{beta-D-Gal-(1->4)-beta-D-GlcNAc-(1->2)-alpha-D-Man-(1->3)-[alpha-D-Man-(1->3)-[alpha-D-Man-(1->6)]-alpha-D-Man-(1->6)]-beta-D-Man-(1->4)-beta-D-GlcNAc-(1->4)-beta-D-GlcNAc}-L-asparaginyl-[protein] + UDP + H(+) [RHEA:84127]
  an N(4)-{beta-D-GlcNAc-(1->2)-alpha-D-Man-(1->3)-[beta-D-GlcNAc-(1->4)]-[alpha-Neu5Ac-(2->3)-beta-D-Gal-(1->4)-beta-D-GlcNAc-(1->2)-alpha-D-Man-(1->6)]-beta-D-Man-(1->4)-beta-D-GlcNAc-(1->4)-beta-D-GlcNAc}-L-asparaginyl-[protein] + UDP-alpha-D-galactose => an N(4)-{beta-D-Gal-(1->4)-beta-D-GlcNAc-(1->2)-alpha-D-Man-(1->3)-[beta-D-GlcNAc-(1->4)]-[alpha-Neu5Ac-(2->3)-beta-D-Gal-(1->4)-beta-D-GlcNAc-(1->2)-alpha-D-Man-(1->6)]-beta-D-Man-(1->4)-beta-D-GlcNAc-(1->4)-beta-D-GlcNAc}-L-asparaginyl-[protein] + UDP + H(+) [RHEA:85227]
  an N(4)-{beta-D-GlcNAc-(1->2)-alpha-D-Man-(1->3)-[beta-D-GlcNAc-(1->4)]-[alpha-Neu5Ac-(2->6)-beta-D-Gal-(1->4)-beta-D-GlcNAc-(1->2)-alpha-D-Man-(1->6)]-beta-D-Man-(1->4)-beta-D-GlcNAc-(1->4)-beta-D-GlcNAc}-L-asparaginyl-[protein] + UDP-alpha-D-galactose => an N(4)-{beta-D-Gal-(1->4)-beta-D-GlcNAc-(1->2)-alpha-D-Man-(1->3)-[beta-D-GlcNAc-(1->4)]-[alpha-Neu5Ac-(2->6)-beta-D-Gal-(1->4)-beta-D-GlcNAc-(1->2)-alpha-D-Man-(1->6)]-beta-D-Man-(1->4)-beta-D-GlcNAc-(1->4)-beta-D-GlcNAc}-L-asparaginyl-[protein] + UDP + H(+) [RHEA:85155]
  an N(4)-{alpha-Neu5Ac-(2->6)-beta-D-Gal-(1->4)-beta-D-GlcNAc-(1->2)-alpha-D-Man-(1->3)-[beta-D-GlcNAc-(1->4)]-[beta-D-GlcNAc-(1->2)-alpha-D-Man-(1->6)]-beta-D-Man-(1->4)-beta-D-GlcNAc-(1->4)-beta-D-GlcNAc}-L-asparaginyl-[protein] + UDP-alpha-D-galactose => an N(4)-{alpha-Neu5Ac-(2->6)-beta-D-Gal-(1->4)-beta-D-GlcNAc-(1->2)-alpha-D-Man-(1->3)-[beta-D-GlcNAc-(1->4)]-[beta-D-Gal-(1->4)-beta-D-GlcNAc-(1->2)-alpha-D-Man-(1->6)]-beta-D-Man-(1->4)-beta-D-GlcNAc-(1->4)-beta-D-GlcNAc}-L-asparaginyl-[protein] + UDP + H(+) [RHEA:85151]
  an N(4)-{beta-D-Gal-(1->4)-beta-D-GlcNAc-(1->2)-alpha-D-Man-(1->3)-[beta-D-GlcNAc-(1->4)]-[beta-D-GlcNAc-(1->2)-alpha-D-Man-(1->6)]-beta-D-Man-(1->4)-beta-D-GlcNAc-(1->4)-beta-D-GlcNAc}-L-asparaginyl-[protein] + UDP-alpha-D-galactose => an N(4)-{beta-D-Gal-(1->4)-beta-D-GlcNAc-(1->2)-alpha-D-Man-(1->3)-[beta-D-GlcNAc-(1->4)]-[beta-D-Gal-(1->4)-beta-D-GlcNAc-(1->2)-alpha-D-Man-(1->6)]-beta-D-Man-(1->4)-beta-D-GlcNAc-(1->4)-beta-D-GlcNAc}-L-asparaginyl-[protein] + UDP + H(+) [RHEA:85471]
  an N(4)-{alpha-Neu5Ac-(2->3)-beta-D-Gal-(1->4)-beta-D-GlcNAc-(1->2)-alpha-D-Man-(1->3)-[beta-D-GlcNAc-(1->4)]-[beta-D-GlcNAc-(1->2)-alpha-D-Man-(1->6)]-beta-D-Man-(1->4)-beta-D-GlcNAc-(1->4)-beta-D-GlcNAc}-L-asparaginyl-[protein] + UDP-alpha-D-galactose => an N(4)-{alpha-Neu5Ac-(2->3)-beta-D-Gal-(1->4)-beta-D-GlcNAc-(1->2)-alpha-D-Man-(1->3)-[beta-D-GlcNAc-(1->4)]-[beta-D-Gal-(1->4)-beta-D-GlcNAc-(1->2)-alpha-D-Man-(1->6)]-beta-D-Man-(1->4)-beta-D-GlcNAc-(1->4)-beta-D-GlcNAc}-L-asparaginyl-[protein] + UDP + H(+) [RHEA:85223]
  an N(4)-{beta-D-GlcNAc-(1->2)-alpha-D-Man-(1->3)-[alpha-D-Man-(1->6)]-beta-D-Man-(1->4)-beta-D-GlcNAc-(1->4)-beta-D-GlcNAc}-L-asparaginyl-[protein] + UDP-alpha-D-galactose => an N(4)-{beta-D-Gal-(1->4)-beta-D-GlcNAc-(1->2)-alpha-D-Man-(1->3)-[alpha-D-Man-(1->6)]-beta-D-Man-(1->4)-beta-D-GlcNAc-(1->4)-beta-D-GlcNAc}-L-asparaginyl-[protein] + UDP + H(+) [RHEA:84131]
  N(4)-{beta-D-GlcNAc-(1->2)-alpha-D-Man-(1->3)-[beta-D-GlcNAc-(1->2)-alpha-D-Man-(1->6)]-beta-D-Man-(1->4)-beta-D-GlcNAc-(1->4)-beta-D-GlcNAc}-L-asparaginyl-[protein] + UDP-alpha-D-galactose => an N(4)-{beta-D-GlcNAc-(1->2)-alpha-D-Man-(1->3)-[beta-D-Gal-(1->4)-beta-D-GlcNAc-(1->2)-alpha-D-Man-(1->6)]-beta-D-Man-(1->4)-beta-D-GlcNAc-(1->4)-beta-D-GlcNAc}-L-asparaginyl-[protein] + UDP + H(+) [RHEA:83979]
  an N(4)-{beta-D-GlcNAc-(1->2)-alpha-D-Man-(1->3)-[beta-D-Gal-(1->4)-beta-D-GlcNAc-(1->2)-alpha-D-Man-(1->6)]-beta-D-Man-(1->4)-beta-D-GlcNAc-(1->4)-beta-D-GlcNAc}-L-asparaginyl-[protein] + UDP-alpha-D-galactose => an N(4)-{beta-D-Gal-(1->4)-beta-D-GlcNAc-(1->2)-alpha-D-Man-(1->3)-[beta-D-Gal-(1->4)-beta-D-GlcNAc-(1->2)-alpha-D-Man-(1->6)]-beta-D-Man-(1->4)-beta-D-GlcNAc-(1->4)-beta-D-GlcNAc}-L-asparaginyl-[protein] + UDP + H(+) [RHEA:83983]
  Cofactors: Mn(2+)
  Location: Golgi apparatus, Golgi stack membrane; Single-pass type II membrane protein. Secreted. Cell membrane; Single-pass type II membrane protein. Cell projection, filopodium
  Evidence for the pathway: by similarity
Member: Beta-1,4-galactosyltransferase 3, gene B4galt3, UniProt Q6P768, EC 2.4.1.-, 2.4.1.38, 2.4.1.90, 2.4.1.275
  an N-acetyl-beta-D-glucosaminyl derivative + UDP-alpha-D-galactose => a beta-D-galactosyl-(1->4)-N-acetyl-beta-D-glucosaminyl derivative + UDP + H(+) [RHEA:22932]
  N-acetyl-D-glucosamine + UDP-alpha-D-galactose => beta-D-galactosyl-(1->4)-N-acetyl-D-glucosamine + UDP + H(+) [RHEA:17745]
  a beta-D-GlcNAc-(1->3)-beta-D-Gal-(1->4)-beta-D-Glc-(1<->1)-Cer(d18:1(4E)) + UDP-alpha-D-galactose => a neolactoside nLc4Cer(d18:1(4E)) + UDP + H(+) [RHEA:31499]
  a beta-D-glucosylceramide + UDP-alpha-D-galactose => a beta-D-galactosyl-(1->4)-beta-D-glucosyl-(1<->1)-ceramide + UDP + H(+) [RHEA:62552]
  a neolactoside IV(3)-beta-GlcNAc-nLc4Cer + UDP-alpha-D-galactose => a neolactoside nLc6Cer + UDP + H(+) [RHEA:62548]
  Cofactors: Mn(2+)
  Location: Golgi apparatus, Golgi stack membrane; Single-pass type II membrane protein
  Evidence for the pathway: by similarity
Member: Beta-1,4-galactosyltransferase 4, gene B4galt4, UniProt Q66HH1, EC 2.4.1.-, 2.4.1.275, 2.4.1.90
  N-acetyl-D-glucosamine + UDP-alpha-D-galactose => beta-D-galactosyl-(1->4)-N-acetyl-D-glucosamine + UDP + H(+) [RHEA:17745]
  a beta-D-GlcNAc-(1->3)-beta-D-Gal-(1->4)-beta-D-Glc-(1<->1)-Cer(d18:1(4E)) + UDP-alpha-D-galactose => a neolactoside nLc4Cer(d18:1(4E)) + UDP + H(+) [RHEA:31499]
  3-O-{beta-D-galactosyl-(1->3)-[6-O-sulfo-N-acetyl-beta-D-glucosaminyl-(1->6)]-N-acetyl-alpha-D-galactosaminyl}-L-seryl-[protein] + UDP-alpha-D-galactose => 3-O-{beta-D-galactosyl-(1->3)-[beta-D-galactosyl-(1->4)-6-O-sulfo-N-acetyl-beta-D-glucosaminyl-(1->6)]-N-acetyl-alpha-D-galactosaminyl}-L-seryl-[protein] + UDP + H(+) [RHEA:67948]
  3-O-{beta-D-galactosyl-(1->3)-[6-O-sulfo-N-acetyl-beta-D-glucosaminyl-(1->6)]-N-acetyl-alpha-D-galactosaminyl}-L-threonyl-[protein] + UDP-alpha-D-galactose => 3-O-{beta-D-galactosyl-(1->3)-[beta-D-galactosyl-(1->4)-6-O-sulfo-N-acetyl-beta-D-glucosaminyl-(1->6)]-N-acetyl-alpha-D-galactosaminyl}-L-threonyl-[protein] + UDP + H(+) [RHEA:67872]
  an N(4)-{6-O-sulfo-beta-D-GlcNAc-(1->2)-alpha-D-Man-(1->3)-[beta-D-GlcNAc-(1->2)-alpha-D-Man-(1->6)]-beta-D-Man-(1->4)-beta-D-GlcNAc-(1->4)-beta-D-GlcNAc}-L--asparaginyl-[protein] + 2 UDP-alpha-D-galactose => an N(4)-{beta-D-Gal-(1->4)-6-O-sulfo-beta-D-GlcNAc-(1->2)-alpha-D-Man-(1->3)-[beta-D-Gal-(1->4)-beta-D-GlcNAc-(1->2)-alpha-D-Man-(1->6)]-beta-D-Man-(1->4)-beta-D-GlcNAc-(1->4)-beta-D-GlcNAc}-L-asparaginyl-[protein] + 2 UDP + 2 H(+) [RHEA:84279]
  Cofactors: Mn(2+)
  Location: Golgi apparatus membrane; Single-pass type II membrane protein. Secreted
  Function: Galactose (Gal) transferase involved in the synthesis of terminal N-acetyllactosamine (LacNac) unit present on glycan chains of glycoproteins and glycosphingolipids. Catalyzes the transfer of Gal residue via a beta1->4 linkage from UDP-Gal to the non-reducing terminal N-acetyl glucosamine 6-O-sulfate (6-O-sulfoGlcNAc) in the linearly growing chain of both N- and O-linked keratan sulfate proteoglycans. Cooperates with B3GNT7 N-acetyl glucosamine transferase and CHST6 and CHST1 sulfotransferases to construct and elongate mono- and disulfated disaccharide units [->3Galbeta1->4(6-sulfoGlcNAcbeta)1->] and [->3(6-sulfoGalbeta)1->4(6-sulfoGlcNAcbeta)1->] within keratan sulfate polymer. Transfers Gal residue via a beta1->4 linkage to terminal 6-O-sulfoGlcNAc within the LacNac unit of core 2 O-glycans forming 6-sulfo-sialyl-Lewis X (sLex). May contribute to the generation of sLex epitope on mucin-type glycoproteins that serve as ligands for SELL/L-selectin, a major regulator of leukocyte migration. In the biosynthesis pathway of neolacto-series glycosphingolipids, transfers Gal residue via a beta1->4 linkage to terminal GlcNAc of a lactotriaosylceramide (Lc3Cer) acceptor to form a neolactotetraosylceramide. Efficiently galactosylates both non-sulfated and 6-O-sulfated terminal GlcNAc moities on G0 complex-type N-glycans.
  Evidence for the pathway: by similarity
Member: Beta-1,4-galactosyltransferase 6, gene B4galt6, UniProt O88419, EC 2.4.1.-, 2.4.1.274
  a beta-D-glucosyl-(1<->1')-N-acylsphing-4-enine + UDP-alpha-D-galactose => a beta-D-Gal-(1->4)-beta-D-Glc-(1<->1)-Cer(d18:1(4E)) + UDP + H(+) [RHEA:31495] PMID:9593693
  Cofactors: Mn(2+), Mg(2+), Ca(2+)
  Regulation: Inhibited by EDTA.
  Location: Golgi apparatus, Golgi stack membrane; Single-pass type II membrane protein
Member: Glycoprotein-N-acetylgalactosamine 3-beta-galactosyltransferase 1, gene C1galt1, UniProt Q9JJ05, EC 2.4.1.122
  an N-acetyl-alpha-D-galactosaminyl derivative + UDP-alpha-D-galactose = a beta-D-galactosyl-(1->3)-N-acetyl-alpha-D-galactosaminyl derivative + UDP + H(+) [RHEA:15621]
  a 3-O-[N-acetyl-alpha-D-galactosaminyl]-L-threonyl-[protein] + UDP-alpha-D-galactose => a 3-O-[beta-D-galactosyl-(1->3)-N-acetyl-alpha-D-galactosaminyl]-L-threonyl-[protein] + UDP + H(+) [RHEA:56196]
  a 3-O-[N-acetyl-alpha-D-galactosaminyl]-L-seryl-[protein] + UDP-alpha-D-galactose => a 3-O-[beta-D-galactosyl-(1->3)-N-acetyl-alpha-D-galactosaminyl]-L-seryl-[protein] + UDP + H(+) [RHEA:56200]
  Cofactors: Mn(2+)
  Location: Membrane; Single-pass type II membrane protein
  Evidence for the pathway: by similarity
Member: D-ribitol-5-phosphate cytidylyltransferase, gene Crppa, UniProt Q5S6T3, EC 2.7.7.40
  D-ribitol 5-phosphate + CTP + H(+) = CDP-L-ribitol + diphosphate [RHEA:12456]
  D-ribose 5-phosphate + CTP + H(+) = CDP-D-ribose + diphosphate [RHEA:53872]
  D-ribulose 5-phosphate + CTP + H(+) = CDP-D-ribulose + diphosphate [RHEA:53612]
  Location: Cytoplasm, cytosol
  Evidence for the pathway: by similarity
Member: Dolichyl-diphosphooligosaccharide--protein glycosyltransferase subunit DAD1, gene Dad1, UniProt P61805
  Location: Endoplasmic reticulum membrane; Multi-pass membrane protein
  Function: Subunit of the oligosaccharyl transferase (OST) complex that catalyzes the initial transfer of a defined glycan (Glc(3)Man(9)GlcNAc(2) in eukaryotes) from the lipid carrier dolichol-pyrophosphate to an asparagine residue within an Asn-Xaa-Ser/Thr consensus motif in nascent polypeptide chains, the first step in protein N-glycosylation (By similarity). N-glycosylation occurs cotranslationally and the complex associates with the Sec61 complex at the channel-forming translocon complex that mediates protein translocation across the endoplasmic reticulum (ER). All subunits are required for a maximal enzyme activity.
  Evidence for the pathway: by similarity
Member: Dolichyl-diphosphooligosaccharide--protein glycosyltransferase 48 kDa subunit, gene Ddost, UniProt Q641Y0
  Location: Endoplasmic reticulum membrane; Single-pass type I membrane protein
  Function: Subunit of the oligosaccharyl transferase (OST) complex that catalyzes the initial transfer of a defined glycan (Glc(3)Man(9)GlcNAc(2) in eukaryotes) from the lipid carrier dolichol-pyrophosphate to an asparagine residue within an Asn-Xaa-Ser/Thr consensus motif in nascent polypeptide chains, the first step in protein N-glycosylation (By similarity). N-glycosylation occurs cotranslationally and the complex associates with the Sec61 complex at the channel-forming translocon complex that mediates protein translocation across the endoplasmic reticulum (ER). All subunits are required for a maximal enzyme activity (By similarity). Required for the assembly of both SST3A- and SS3B-containing OST complexes (By similarity).
  Evidence for the pathway: by similarity
Member: Dolichol phosphate-mannose biosynthesis regulatory protein, gene Dpm2, UniProt Q9Z325
  Location: Endoplasmic reticulum membrane; Multi-pass membrane protein
  Function: Regulates the biosynthesis of dolichol phosphate-mannose (PubMed:9724629). Regulatory subunit of the dolichol-phosphate mannose (DPM) synthase complex; essential for the ER localization and stable expression of DPM1 (PubMed:9724629). Part of the glycosylphosphatidylinositol-N-acetylglucosaminyltransferase (GPI-GnT) complex that catalyzes the transfer of N-acetylglucosamine from UDP-N-acetylglucosamine to phosphatidylinositol and participates in the first step of GPI biosynthesis. May act by regulating the GPI-GNT complex (By similarity).
  Evidence for the pathway: experimental (PMID:9724629)
Member: Protein C-mannosyl-transferase DPY19L1, gene Dpy19l1, UniProt D4AD75, EC 2.4.1.-
  L-tryptophyl-[protein] + a di-trans,poly-cis-dolichyl beta-D-mannosyl phosphate => 2-C-(alpha-D-mannosyl)-L-tryptophyl-[protein] + a di-trans,poly-cis-dolichyl phosphate + H(+) [RHEA:77219]
  Location: Endoplasmic reticulum membrane; Multi-pass membrane protein
  Evidence for the pathway: by similarity
Member: Ectonucleoside triphosphate diphosphohydrolase 5, gene Entpd5, UniProt Q6P6S9, EC 3.6.1.6
  a ribonucleoside 5'-diphosphate + H2O => a ribonucleoside 5'-phosphate + phosphate + H(+) [RHEA:36799]
  GDP + H2O => GMP + phosphate + H(+) [RHEA:22156]
  UDP + H2O => UMP + phosphate + H(+) [RHEA:64876]
  IDP + H2O => IMP + phosphate + H(+) [RHEA:35207]
  CDP + H2O => CMP + phosphate + H(+) [RHEA:64880]
  ADP + H2O => AMP + phosphate + H(+) [RHEA:61436]
  Cofactors: Ca(2+), Mg(2+)
  Location: Endoplasmic reticulum. Secreted
  Evidence for the pathway: by similarity
Member: Galactoside alpha-(1,2)-fucosyltransferase 1, gene Fut1, UniProt Q10980, EC 2.4.1.69, 2.4.1.344
  a beta-D-galactosyl-(1->4)-N-acetyl-beta-D-glucosaminyl derivative + GDP-beta-L-fucose = an alpha-L-Fuc-(1->2)-beta-D-Gal-(1->4)-beta-D-GlcNAc derivative + GDP + H(+) [RHEA:50668]
  a ganglioside GA1 + GDP-beta-L-fucose => a ganglioside Fuc-GA1 + GDP + H(+) [RHEA:48320]
  a beta-D-Gal-(1->3)-beta-D-GlcNAc-(1->3)-beta-D-Gal-(1->4)-beta-D-Glc-(1<->1')-Cer(d18:1(4E)) + GDP-beta-L-fucose => alpha-L-fucosyl-(1->2)- beta-D-galactosyl-(1->3)-N-acetyl-beta-D-glucosaminyl-(1->3)-beta-D-galactosyl-(1->4)-beta-D-glucosyl-(1<->1')-N-acylsphing-4-enine + GDP + H(+) [RHEA:32175]
  a neolactoside nLc4Cer(d18:1(4E)) + GDP-beta-L-fucose => a neolactoside IV(2)-alpha-Fuc-nLc4Cer(d18:1(4E)) + GDP + H(+) [RHEA:48304]
  a ganglioside GM1 + GDP-beta-L-fucose => a ganglioside Fuc-GM1 + GDP + H(+) [RHEA:48292]
  beta-D-galactosyl-(1->3)-N-acetyl-D-galactosamine + GDP-beta-L-fucose => alpha-L-fucosyl-(1->2)-beta-D-galactosyl-(1->3)-N-acetyl-D-galactosamine + GDP + H(+) [RHEA:62964]
  Location: Golgi apparatus, Golgi stack membrane; Single-pass type II membrane protein
  Evidence for the pathway: by similarity
Member: Galactoside alpha-(1,2)-fucosyltransferase 2, gene Fut2, UniProt Q10984, EC 2.4.1.69, 2.4.1.344
  a beta-D-galactosyl-(1->3)-N-acetyl-beta-D-glucosaminyl derivative + GDP-beta-L-fucose => an alpha-L-Fuc-(1->2)-beta-D-Gal-(1->3)-beta-D-GlcNAc derivative + GDP + H(+) [RHEA:50664] PMID:11179967, PMID:11341836
  a beta-D-galactosyl-(1->4)-N-acetyl-beta-D-glucosaminyl derivative + GDP-beta-L-fucose => an alpha-L-Fuc-(1->2)-beta-D-Gal-(1->4)-beta-D-GlcNAc derivative + GDP + H(+) [RHEA:50668] PMID:11179967, PMID:11341836
  a ganglioside GM1 (d18:1(4E)) + GDP-beta-L-fucose => a ganglioside Fuc-GM1 (d18:1(4E)) + GDP + H(+) [RHEA:42040] PMID:11341836
  a globoside GalGb4Cer (d18:1(4E)) + GDP-beta-L-fucose => a globoside Globo-H (d18:1(4E)) + GDP + H(+) [RHEA:42044] PMID:11341836
  a neolactoside nLc4Cer + GDP-beta-L-fucose => a neolactoside IV(2)-alpha-Fuc-nLc4Cer + GDP + H(+) [RHEA:48800]
  a neolactoside nLc4Cer(d18:1(4E)) + GDP-beta-L-fucose => a neolactoside IV(2)-alpha-Fuc-nLc4Cer(d18:1(4E)) + GDP + H(+) [RHEA:48304]
  a ganglioside GM1 + GDP-beta-L-fucose => a ganglioside Fuc-GM1 + GDP + H(+) [RHEA:48292]
  a ganglioside GA1 + GDP-beta-L-fucose => a ganglioside Fuc-GA1 + GDP + H(+) [RHEA:48320]
  Lc4Cer + GDP-beta-L-fucose => alpha-L-fucosyl-(1->2)-beta-D-galactosyl-(1->3)-N-acetyl-beta-D-glucosaminyl-(1->3)-beta-D-galactosyl-(1->4)-beta-D-glucosyl-(1<->1')-ceramide + GDP + H(+) [RHEA:48792]
  a beta-D-Gal-(1->3)-beta-D-GlcNAc-(1->3)-beta-D-Gal-(1->4)-beta-D-Glc-(1<->1')-Cer(d18:1(4E)) + GDP-beta-L-fucose => alpha-L-fucosyl-(1->2)- beta-D-galactosyl-(1->3)-N-acetyl-beta-D-glucosaminyl-(1->3)-beta-D-galactosyl-(1->4)-beta-D-glucosyl-(1<->1')-N-acylsphing-4-enine + GDP + H(+) [RHEA:32175]
  a ganglioside GD1b + GDP-beta-L-fucose => a ganglioside Fuc-GD1b + GDP + H(+) [RHEA:48324]
  a lactoside III(4)-a-Fuc-Lc4Cer + GDP-beta-L-fucose => a lactoside IV(2),III(4)-a-[Fuc]2-Lc4Cer + GDP + H(+) [RHEA:62616]
  beta-D-galactosyl-(1->3)-N-acetyl-D-galactosamine + GDP-beta-L-fucose => alpha-L-fucosyl-(1->2)-beta-D-galactosyl-(1->3)-N-acetyl-D-galactosamine + GDP + H(+) [RHEA:62964]
  Location: Golgi apparatus, Golgi stack membrane; Single-pass type II membrane protein
  Function: Catalyzes the transfer of L-fucose, from a guanosine diphosphate-beta-L-fucose, to the terminal galactose on both O- and N-linked glycans chains of cell surface glycoproteins and glycolipids and the resulting epitope regulates several processes such as cell-cell interaction including host-microbe interaction, cell surface expression and cell proliferation (PubMed:11179967, PubMed:11341836). Preferentially fucosylates gangliosides GA1 and GM1 in the antrum, cecum and colon and in the female reproductive organs. Fucosylated host glycoproteins or glycolipids mediate interaction with intestinal microbiota influencing its composition (By similarity). Creates a soluble precursor oligosaccharide FuC-alpha ((1,2)Galbeta-) called the H antigen which is an essential substrate for the final step in the soluble ABO blood group antigen synthesis pathway (PubMed:11179967).
  Evidence for the pathway: experimental (PMID:11179967, PMID:11341836)

Pathway: protein glycosylation (protein modification) in Rattus norvegicus (Rat). (part 1 of 3)
